Organism: not recorded
EC: 2.1.2.1

Reactions catalysed
Glycine + Water + 5,10-Methylene-THF => L-Serine + Tetrahydrofolate

Function
Interconversion of serine and glycine.

Enzyme or complex: Serine hydroxymethyltransferase (Solyc12g095930.1, UniProt K4DH66)